free phenylpropanoid acid biosynthesis

Organisms with evidence: Populus trichocarpa, Arabidopsis thaliana
Source: PlantCyc 17.0

Identifier: PWY-2181
Pathway class: Cinnamate Biosynthesis
Linked pathways: sinapate -> sinapate ester biosynthesis; trans-cinnamate -> monolignol biosynthesis -> phenylpropanoid biosynthesis, initial reactions; 4-coumarate -> phenylpropanoid biosynthesis, initial reactions -> flavonoid biosynthesis
References: PMID 18781761, 19132683, 19035613, 9747797, 15725058, 15472080, 14729911

Summary:
The pathway depicted here is believed of less significance in planta. The formation of hydroxycinnamic acids, at least ferulic acid and sinapic acid has been demonstrated not to occur via the free phenylpropanoid acids (this pathway) but via the metabolic sequence described in the ferulate amd sinapate biosynthesis (ferulate and sinapate biosynthesis). However, the existence of this pathway cannot entirely ruled out since mutants defective in the key enzyme presumably generating ferulic acid and sinapic acid [PMID 14729911] still possess small amounts of corresponding hydroxycinnamic acid esters. The free phenylpropanoid acid biosynthesis pathway generates simple hydroxycinnamic acids, containing the characteristic C6C3 phenylpropane skeleton, as found in cinnamic acids (cinnamic acid, caffeic acid, sinapic acid) and their descendants in the lignin biosynthetic route, coumaryl alcohol, coniferyl alcohol, and sinapyl alcohol. Moreover, the phenylpropanoid pathway is the origin of more complex secondary compounds such as flavonoids, isoflavonoids and stilbenes, formed by condensation with phenylpropanoids and malonyl coenzyme A. More compound classes derived from phenylpropanoids include sinapate esters, condendsed tannins, anthocyanins, coumarins, and benzoic acids. Some phenylpropanoids such as lignins, hydroxycinnamic acids and flavonoids are ubiquitous distributed in higher plants whereas other classes, like the isoflavonoids and stilbenes have a more restricted distribution within the plant kingdom. The functions of phenylpropanoid vary as much as their structural composition. Phenylpropanoids serve as pigments, phytoalexins, phytoanticipins, UV protectants and signal molecules between plant and microbes, they can polymerize and fulfill functions of cell wall stability, provide structures for evapotranspiration (lignin) and protect plants against loss of water (cutin, suberin). It has been argued for a long time that the enzymes of the phenylpropanoid pathway are organized in one or more enzyme complexes. Phenylpropanoid metabolism is largly unique to plants, and although quite complex one of the best-studied pathways in plants. There is now evidence for the coordinated expression of genes and enzymes, channeling intermediates into a controlled metabolic flux which triggers the subsequent pathways in a concerted manner [PMID 15725058]. Dixon's group [PMID 15472080] could demonstrate the existence of a multi-enzyme complex for the coordinated action of phenylalanine ammonia lyase (PAL) and cinnamte-4-hydroxylase (C4H) controlling the flux of intermediates in the phenylpropanoid biosynthesis.

Reaction steps:
1. 4-coumarate + a reduced [NADPH-hemoprotein reductase] + dioxygen => trans-caffeate + H2O + an oxidized [NADPH-hemoprotein reductase] (EC 1.14.14.96; RXN-1103)
   enzyme: coumarate 3-hydroxylase [Arabidopsis thaliana], encoded by REF8 (AT2G40890); located in endoplasmic reticulum; evidence: PMID 11967091, 11967092, 11429408. Note: The enzyme activity towards substrate 4-coumarate is low. However, it very actively converts the shikimate and quinate esters of 4-coumarate.
2. S-adenosyl-L-methionine + trans-caffeate => H+ + ferulate + S-adenosyl-L-homocysteine (EC 2.1.1.68; RXN-1104)
   enzyme: caffeate 3-O-methyltransferase [Mesembryanthemum crystallinum], encoded by G-27147; activated by Co2+, Mg2+, Ca2+, Zn2+; inhibited by Cu2+; evidence: PMID 12941960, 18342334. Note: The cDNA encoding for a cation (Mg2+) dependent phenylpropanoid and flavonoid O-methyltransferase (PFOMT) was identified by screening a cDNA library generated from irradiated leaves of Mesembryanthemum crystallinum using the caffeoyl-CoA OMT (CCoAOMT) from Stellaria longipes as probe. The gene was recombinant expressed in E. coli, partially purified and catalytic properties of the enzyme determined. Both partially purified native PFOMT and partially purified heterologous PFOMT were functional characterized and confirmed the promiscuous nature of the enzyme(s) with regard to substrate specificity which distinguishes PFOMT from the other members of the more substrate specific class I OMT's. It could be demonstrated that the recombinant PFOMT catalyzed single as well as dual O-methylation(s) with alternating regio-specificity in dependence on the substrates. However, PFOMT catalyzed O-methylation was restricted to the meta-position of aromatic vicinal dihydroxy groups. PFOMT catalyzed the single O-methylation of the flavonoid quercetin to yield isorhamnetin as well as the phenylpropanoids trans-caffeate, 1-O-caffeoyl-β-D-glucose and caffeoyl-CoA to form ferulate, 1-O-feruloyl-β-D-glucose and feruloyl-CoA, respectively. Especially the O-methylation of 1-O-caffeoyl-β-D-glucose is very unique and had not yet been reported. Furthermore, PFOMT catalyzed dual sequential O-methylations of the flavonoids quercetagetin, myricetin and gossypetin generating quercetagetin 3',6-dimethyl ether, syringetin and gossypetin 3',8-dimethyl ether via corresponding monomethylated intermediates which is also a unique feature of the PFOMT compared to other class I OMT's. The PFOMT has been suggested to form a subclade within the class I OMT's based on its broad substrate acceptance and phylogenetic analysis. Using site-directed mutagenesis, in silico docking experiments and crystalized PFOMT the reason behind the broad substrate range catalyzed by the dimeric PFOMT was found to lay in the structure of the N-terminus and a variable loop near the C-terminus. Only small changes in these two regions transformed the broad substrate specificity of the PFOMT into the narrow substrate specificity of a CCoAOMT.
   enzyme: caffeate O-methyltransferase [Fragaria x ananassa], encoded by G-10750; evidence: PMID 12083877, 12220266, 9684364, 16798852, 22474217. Note: A study of the metabolism of furaneol in detached ripening strawberry fruits demonstrated the incorporation of radioactively-labeled S-adenosyl-L-methionine (SAM) and furaneol into methoxyfuraneol, suggesting the activity of a methyltransferase enzyme [PMID 11368615]. An enzyme responsible for the activity was partially purified from Fragaria x ananassa. A native molecular mass of 80 kDa was determined by gel permeation chromatography, compatible with a homodimer consisting of two 40 kDa subunits, which is typical for plant O-methyltransferases. The enzyme did not require any cofactors. However, the partially-purified enzyme had a rather high Km for furaneol, of 5mM. In a subsequent study a cDNA clone encoding the enzyme was isolated from a cDNA library prepared from Fragaria x ananassa fruits at the pink-ripening stage. Northern analysis showed that the transcript accumulates only in ripening fruits and is absent in root, leaf, petiole and flower. Upon sequencing, it was found that the gene has been sequenced before in a study of ripening-related genes in strawberry. The protein was expressed in Escherichia coli as a GST-fusion protein and shown to function in the catalytic methylation of furaneol (enol form) (HDMF) to mesifurane (enol form) (DMMF), with a much lower Km of 450 μM that that observed for the partially-purified enzyme. It is assumed that the enzyme acts only on the enolic form of furaneol. Using the cauliflower mosaic virus to up- and down-regulate the enzyme, it was found that FaOMT is the sole enzyme involved in the methylation of HDMF, as the reduction of FaOMT mRNA lead to a near total absence of mesofurane production. In addition, the enzyme appears to participate in the formation of ferulate in the fruit. Further proof for the functional role of the enzyme in mesifurane biosynthesis was a strong correlation between expression of the gene and mesifurane content.
   enzyme: caffeate 3-O-methyltransferase [Populus trichocarpa], encoded by COMT1 (JGI-834247); evidence: PMID 18926792. Note: PtCOMT1 is a member of a family of S-adenosyl-L-methionine (AdoMet)-dependent enzymes known as caffeate/5-hydroxyferulate 3/5-O-methyltransferases. Recombinant PtCOMT1 catalyzed the production of ferulate from trans-caffeate in vitro and LC-MS analysis of the resulting products indicated that this 3-O-methylated product (ferulate) was predominant and that neither caffeic nor ferulic acid had been subjected to 4-O-methylation. In addition, although the protein sequence of PtCOMT1 has ~85% amino acid similarity with a (iso)eugenol 4-O-methyltransferase (IEMT) from Clarkia breweri, it has different in vitro substrate preferences and shows no activity with isoeugenol. It is important to note that at least one enzyme from this COMT family that showed significant activity on caffeate and 5-hydroxyferulate in vitro showed different substrate preferences in planta [PMID 10480380, 10692459]. There is a second close homolog of this enzyme in Populus trichocarpa, PtCOMT2, that shares the same substrate preferences.
   enzyme: trans-caffeate O-methyltransferase [Arabidopsis thaliana], encoded by AT4G26220; evidence: PMID 23416302, 23644174. Note: The CCoAOMT7 (AT4G26220) gene of Arabidopsis thaliana col belongs to a group of Mg2+-dependent low molecular weight (23–27 kDa) methyltransferases with a preference for caffeoyl coenzyme A esters known as CCoAOMTs. The gene was cloned and functionally expressed in Escherichia coli, and the recombinant protein was purified to homogeneity. The purified protein was able to methylate trans-caffeoyl-CoA as expected, but was much more active with luteolin (3-fold) and quercetin (2-fold). The enzyme was also active with the flavanone (2S)-eriodictyol (at half the activity with trans-caffeoyl-CoA). Rather unusally, the enzyme could methylate this substrate at either the 3' or 4' positions,forming homoeriodictyol and (2S)-hesperetin, respectively. The was used as part of an engineered pathway for the production of scopoletin. The recombinant E. coli strain was able to produce 6.6 mg/L scopoletin in 60 h when 1 mM trans-caffeate was fed, indicating that the enzyme is functional in vivo and can utilize the Escherichia coli endogenous S-adenosyl-L-methionine as the methyl donor.
   enzyme: caffeate o-methyltransferase [Arabidopsis thaliana], encoded by OMT1 (AT5G54160); evidence: PMID 10700397, 12777055. Note: This enzyme has been shown to act as a 3'-O-methyltransferase on a variety of substrates, based both on in vitro assays and mutant phenotypes. The substrates characterized to date are quercetin [PMID 10700397, 12777055], myricetin, and caffeic acid, 5-OH-ferulic acid, 5-OH-coniferaldehyde, and 5-OH-coniferyl alcohol. Another papers identifies the enzyme as a flavonol 3'-methyltransferase.
   enzyme: caffeate O-methyltransferase [Arabidopsis thaliana], encoded by OMT1 (AT5G54160); evidence: PMID 10700397, 12777055. Note: This enzyme has been shown to act as a 3'-O-methyltransferase on a variety of substrates, based both on in vitro assays and mutant phenotypes. The substrates characterized to date are quercetin [PMID 10700397, 12777055], myricetin, and caffeic acid, 5-OH-ferulic acid, 5-OH-coniferaldehyde, and 5-OH-coniferyl alcohol. Another papers identifies the enzyme as a flavonol 3'-methyltransferase.
   enzyme: caffeate 3-O-methyltransferase [Populus trichocarpa], encoded by COMT2 (JGI-824484); evidence: PMID 18926792. Note: PtCOMT2 is a member of a family of S-adenosyl-L-methionine (AdoMet)-dependent enzymes known as caffeate/5-hydroxyferulate 3/5-O-methyltransferases. Recombinant PtCOMT2 catalyzed the production of ferulate from trans-caffeate in vitro and LC-MS analysis of the resulting products indicated that this 3-O-methylated product (ferulate) was predominant and that neither caffeic nor ferulic acid had been subjected to 4-O-methylation. In addition, although the protein sequence of PtCOMT2 has ~83% amino acid similarity with a (iso)eugenol 4-O-methyltransferase (IEMT) from Clarkia breweri, it has different in vitro substrate preferences and shows no activity with isoeugenol. It is important to note that at least one enzyme from this COMT family that showed significant activity on caffeate and 5-hydroxyferulate in vitro showed different substrate preferences in planta [PMID 10480380, 10692459]. There is a second close homolog of this enzyme in Populus trichocarpa, PtCOMT1, that shares the same substrate preferences.
3. ferulate + a reduced [NADPH-hemoprotein reductase] + dioxygen => 5-hydroxyferulate + H2O + an oxidized [NADPH-hemoprotein reductase] (EC 1.14.14; RXN-1121)
   enzyme: ferulate 5-hydroxylase [Arabidopsis thaliana], encoded by FAH1 (AT4G36220); evidence: PMID 10468559. Note: Although ferulate is a substrate of ferulate 5-hydroxylase when the enzyme was assayed in vitro, the Km for ferulate is 1000 times higher than that of coniferaldehyde and coniferalcohol.
4. S-adenosyl-L-methionine + 5-hydroxyferulate => H+ + sinapate + S-adenosyl-L-homocysteine (EC 2.1.1.68; RXN-3422)
   enzyme: 5-hydroxyferulate O-methyltransferase [Oryza sativa], encoded by ROMT-15; evidence: PMID 16412485, 17943312. Note: The ROMT-15 gene was one of 19 genes an O-methyltransferase (OMT) domain found in the rice genome. It was one of only two class I OMTs, which resemble EC 2.1.1.104, caffeoyl-CoA O-methyltransferase. Real-time PCR showed that the gene was expressed in stem and roots more than in other tissues. The gene was later cloned with as a glutathione S-transferase (GST) tag and expressed in Escherichia coli, and the recombinant protein was purified. Assays with potential substrates showed that the enzyme was active with both trans-caffeoyl-CoA and flavonoids. had the highest activity with 7,8-dihydroxyflavone, followed by myricetin, trans-caffeoyl-CoA, luteolin, tricetin, and 5-hydroxyferulate. The enzyme could not utilize the flavanones (2S)-naringenin, (+)-taxifolin and (2S)-eriodictyol, the flavone apigenin, and the flavonol kaempferol, suggesting that 2,3-double bond and hydroxyl groups at positions 3' and 4' are both required for catalytic activity. When acting on most flavonoids, the enzyme catalyzed a 3'-hydroxylation. However, after acting on tricetin and on myricetin, forming selgin and laricitrin, respectively, the enzyme catalyzed the 5'-hydroxylation of the prduct, forming tricin and syringetin, respectively. This activity is known as EC 2.1.1.175, tricin synthase. Unlike the wheat enzyme EC 2.1.1.169, tricetin 3′,4′,5′-O-trimethyltransferase, the enzyme did not catalyze a third hydroxylation reaction on tricin. The activity of the enzyme is metal-dependent, and Mg2+ is the best cation for catalytic activity, followed by Co2+ and Mn2+.

Genes (9): REF8, G-27147, G-10750, COMT1, AT4G26220, OMT1, COMT2, FAH1, ROMT-15
